Pathway: L-homocysteine biosynthesis
Organism: Synechococcus sp. (strain WH7803)

Class: Amino-acid biosynthesis

Sub-pathway: L-homocysteine from S-adenosyl-L-homocysteine
Step 1 of 1: Adenosylhomocysteinase, gene ahcY (SynWH7803_0169), UniProt A5GI30, EC 3.13.2.1
  S-adenosyl-L-homocysteine + H2O = L-homocysteine + adenosine [RHEA:21708]
  Cofactors: NAD(+)
  Location: Cytoplasm
  Evidence for the pathway: by sequence model
